olivetolic acid cyclase
EC 4.4.1.26
Class: Lyases > Carbon-sulfur lyases > Carbon-sulfur lyases (only sub-subclass identified to date)
Systematic name: 3,5,7-trioxododecanoyl-CoA CoA-lyase (2,4-dihydroxy-6-pentylbenzoate-forming)
Also called: OAC

## Reaction
- 3,5,7-trioxododecanoyl-CoA = CoA + 2,4-dihydroxy-6-pentylbenzoate

## Reactions in KEGG
- 3,5,7-Trioxododecanoyl-CoA <=> CoA + 2,4-Dihydroxy-6-pentylbenzoate (R10278)

## Substrates
- 3,5,7-trioxododecanoyl-CoA

## Products
- CoA; 2,4-dihydroxy-6-pentylbenzoate

## Pathways
- Biosynthesis of various plant secondary metabolites (map00999)
- Metabolic pathways (map01100)
- Biosynthesis of secondary metabolites (map01110)

## Comment
- Part of the cannabinoids biosynthetic pathway in the plant Cannabis sativa.

## Orthologs
- olivetolic acid cyclase (OAC, K20508)

## History
- EC 4.4.1.26 created 2012

## References
- Gagne SJ et al. Identification of olivetolic acid cyclase from Cannabis sativa reveals a unique catalytic route to plant polyketides. Proc Natl Acad Sci U S A 109:12811-6 (2012) PMID:22802619
